# RIDA
Organism: Homo sapiens

Complexes listed under this subunit:
1. RIDA x9 [PDB; PDB:1oni, PDB:9n80]